Data on one enzyme class from the literature (BRENDA)
Reaction: Adds an alpha-D-arabinofuranosyl group from trans,octacis-decaprenylphospho-beta-D-arabinofuranose at the 5-O-position of the eighth, tenth and twelfth galactofuranose unit of the galactofuranan chain of [beta-D-galactofuranosyl-(1->5)-beta-D-galactofuranosyl-(1->6)]14-beta-D-galactofuranosyl-(1->5)-beta-D-galactofuranosyl-(1->4)-alpha-L-rhamnopyranosyl-(1->3)-N-acetyl-alpha-D-glucosaminyl-diphospho-trans,octacis-decaprenol

Natural substrates and products:
- the enzyme catalyzes the addition of the first three arabinose units onto the galactan chain and associates with other arabinofuranosyltransferases, including Emb and AftC, that elongate and branch the arabinan domain; Corynebacterium glutamicum [Jankute 2014]
- lipoarabinomannan + trans,octacis-decaprenylphospho-beta-D-arabinofuranose -> ?; Mycolicibacterium smegmatis, Mycolicibacterium smegmatis mc2155 [Jankute 2017]

Substrates and products:
- alpha-D-Araf(1->3)-alpha-D-Araf-O-(CH2)7CH3 + decaprenyl phosphoryl-D-arabinose -> ? (the enzyme adds an alpha-D-Araf(1->5) to the 3-arm of the acceptor); Corynebacterium glutamicum [Alderwick 2018]
- alpha-D-Araf(1->3)-alpha-D-Araf-O-(CH2)7CH3 + decaprenyl phosphoryl-D-arabinose -> alpha-D-Araf(1->5)-alpha-D-Araf(1 ->3)-alpha-D-Araf-O-(CH2)7CH3 + ?; Corynebacterium glutamicum [Alderwick 2018]
- alpha-D-Araf(1->5)-alpha-D-Araf-O-(CH2)7CH3 + decaprenyl phosphoryl-D-arabinose -> ? (the enzyme adds an alpha-D-Araf(1->5) to the 3-arm of the acceptor); Corynebacterium glutamicum [Alderwick 2018]
- beta-D-arabinofuranosyl-1-monophosphoryldecaprenol + galactan -> ? (the reaction catalyzed by the enzyme is the transfer of arabinofuranose from beta-D-arabinofuranosyl-1-monophosphoryldecaprenol to galactan); Mycobacterium tuberculosis, Mycobacterium tuberculosis H37Rv [Alderwick 2006]

Inhibitors (-):
- not inhibited by ethambutol; Mycobacterium tuberculosis [Alderwick 2006]

Function:
- malfunction (a deletion of the AftA gene leads to complete absence of arabinose resulting in a truncated cell wall structure possessing only a galactan core with a concomitant loss of cell wall-bound mycolates); Mycobacterium tuberculosis [Alderwick 2006]
- metabolism (the essential enzyme plays a role in the synthesis of the arabinan domain of lipoarabinomannan); Mycolicibacterium smegmatis [Jankute 2017]
- physiological function (the enzyme is involved in cell wall arabinan biosynthesis); Mycobacterium tuberculosis [Alderwick 2006]
- physiological function (the enzyme is involved in the biosynthesis of the mycobacterial cell wall core); Corynebacterium glutamicum [Alderwick 2018]

Localisation:
- membrane; Corynebacterium glutamicum [Jankute 2014]

Cloning:
- expressed in a Corynebacterium glutamicum AftA-deficient mutant strain and in Escherichia coli C43 (DE3) cells; Mycobacterium tuberculosis [Alderwick 2006]
- expressed in Escherichia coli XL-1 Blue cells; Corynebacterium glutamicum [Jankute 2014]

Enzyme: EC 2.4.2.46: galactan 5-O-arabinofuranosyltransferase.
Class: Transferases > Glycosyltransferases > Pentosyltransferases
Synonyms: AftA, arabinofuranosyltransferase, arabinofuranosyltransferase A, ArafT, Rv3792
MetaCyc pathways: mycolyl-arabinogalactan-peptidoglycan complex biosynthesis
Protein:
- Mycobacterium tuberculosis, Mycobacterium tuberculosis H37Rv, Mycolicibacterium smegmatis, Mycolicibacterium smegmatis mc2155, Corynebacterium glutamicum [Alderwick 2006, Jankute 2017, Alderwick 2018]
- aftA (P9WN03); Mycobacterium tuberculosis, Mycobacterium tuberculosis H37Rv [Safi 2013]
- aftA (Q8NTW4); Corynebacterium glutamicum [Jankute 2014]
Names used:
- AftA; Mycobacterium tuberculosis, Corynebacterium glutamicum [Alderwick 2006, Jankute 2014, Safi 2013]
- aftB; Mycolicibacterium smegmatis [Jankute 2017]
- AftD; Corynebacterium glutamicum [Alderwick 2018]
- alpha(1->5) AraT; Corynebacterium glutamicum [Alderwick 2018]
- alpha1(1->5) arabinofuranosyltransferase; Corynebacterium glutamicum [Alderwick 2018]
- arabinofuranosyltransferase; Corynebacterium glutamicum, Mycobacterium tuberculosis, Mycolicibacterium smegmatis [Jankute 2014, Safi 2013, Jankute 2017]
- arabinofuranosyltransferase A; Mycobacterium tuberculosis [Alderwick 2006]
- Araf T; Mycolicibacterium smegmatis [Jankute 2017]
- ArafT; Corynebacterium glutamicum [Jankute 2014]
- ArAT; Corynebacterium glutamicum [Alderwick 2018]
- Rv3792; Mycobacterium tuberculosis [Alderwick 2006, Safi 2013]

References:
[Alderwick 2006] Alderwick, L.J.; Seidel, M.; Sahm, H.; Besra, G.S.; Eggeling, L. Identification of a novel arabinofuranosyltransferase (AftA) involved in cell wall arabinan biosynthesis in Mycobacterium tuberculosis (2006), J. Biol. Chem., 281, 15653-15661.
[Jankute 2014] Jankute, M.; Byng, C.V.; Alderwick, L.J.; Besra, G.S. Elucidation of a protein-protein interaction network involved in Corynebacterium glutamicum cell wall biosynthesis as determined by bacterial two-hybrid analysis (2014), Glycoconj. J., 31, 475-483.
[Safi 2013] Safi, H.; Lingaraju, S.; Amin, A.; Kim, S.; Jones, M.; Holmes, M.; McNeil, M.; Peterson, S.N.; Chatterjee, D.; Fleischmann, R.; Alland, D. Evolution of high-level ethambutol-resistant tuberculosis through interacting mutations in decaprenylphosphoryl-alpha-D-arabinose biosynthetic and utilization pathway genes (2013), Nat. Genet., 45, 1190-1197.
[Jankute 2017] Jankute, M.; Alderwick, L.J.; Noack, S.; Veerapen, N.; Nigou, J.; Besra, G.S. Disruption of mycobacterial AftB results in complete loss of terminal beta(1 -> 2) arabinofuranose residues of lipoarabinomannan (2017), ACS Chem. Biol., 12, 183-190 .
[Alderwick 2018] Alderwick, L.; Birch, H.; Krumbach, K.; Bott, M.; Eggeling, L.; Besra, G. AftD functions as an alpha1->5 arabinofuranosyltransferase involved in the biosynthesis of the mycobacterial cell wall core (2018), Cell Surf., 1, 2-14 .